Antidepressant-like effect of ginsenoside Rb1 on potentiating synaptic plasticity via the miR-134–mediated BDNF signaling pathway in a mouse model of chronic stress-induced depression
Antidepressant-like effect of ginsenoside Rb1 on potentiating synaptic plasticity via the miR-134–mediated BDNF signaling pathway in a mouse model of chronic stress-induced depression. Guoli Wang, et al. J Ginseng Res. 2022 May;46(3):376-386. PMC9120625, AF1

Figure

Text mining of the figure suggests these Homo sapiens genes: MIR134, RB1, RBM45, BDNF, BDNF-AS, NTRK2, MAPK1, MAPK3, MAPK11, MAPK12, MAPK13, MAPK14, MAPK8, MAPK9, MAPK10, PIK3CA, PIK3CB, PIK3CD, PIK3CG, PIK3R3, PIK3R4, PIK3R5, PIK3R6, PIK3R1, PIK3R2, AKT1, AKT2, AKT3, GSK3B, CTNNB1, CREB1, CREB3, CREB5, CREB3L1, CREB3L2, CREB3L3, CREB3L4, CREM, ATF1, ATF2, GRIN2A, CAMK2G, DLG4, GAP43, DDOST, MCF2L, MAP2, MASP2, GRIA1
